CHRM3: innate immunity interactions
Curated in InnateDB. Organism: Homo sapiens.

GPRASP1 physically associates with CHRM3 (physical association). pull down, PMID 15452121